eIF2B
Organism: Saccharomyces cerevisiae S288C
Source: CYC2008 curated catalogue

Subunits:
GCD1
GCD2
GCD6
GCD7
GCN3

Method: Affinity Capture-Western
References: PMID 8506384